Curated chemical-gene interactions, Comparative Toxicogenomics Database
Organism: Mus musculus

The compound results in increased activity of protein:
- Glp1r (PMID 39395609)

Interactions in context:
- [the compound results in increased activity of GLP1R protein] which results in increased abundance of Cyclic AMP (PMID 39395609)

Compound: danuglipron (MeSH C000731016)
